TLR signal transduction pathways
Interaction between Cannabinoid System and Toll-Like Receptors Controls Inflammation. Kathleen L. McCoy. Mediators Inflamm. 2016;2016:5831315. PMC4997072, F2

TLR signal transduction pathways. (a) Signaling through TLR4 by bacterial LPS. TLR4 forms a complex with LBP, MD2, and CD14. When LPS binds TLR4, two adaptor complexes are recruited. The MyD88-dependent pathway activates IRAKs eventually leading to activation of TAK1 that leads to activation of transcription factor NF-κB and stimulates the MAPK pathways for transcription factor AP-1 activity. The TRIF-dependent pathway occurs within endosomes and activates RIP1, also resulting in TAK1 activation. Through TRAF3, IKKi and TBK1 are activated leading to the activation of transfer transcription factor IRF-3. (b) Signal through TLR3 by nucleic acids occurs within endosomes. When the receptor is occupied, TLR3 alone binds TRIF without TRAM. RIP1 is activated leading to the same subsequent events as those during TLR4 signaling. TRIF also activates IKKi and TBK1 leading to transcription factor IRF-3 activation, but involves TRAF6, not TRAF3. TLR: Toll-like receptor; LPS: lipopolysaccharide; LBP: LPS-binding protein; MD2: myeloid differentiation-2 protein; MyD88: myeloid differentiation primary response 88; TIR: Toll/interleukin-1 receptor; TIRAP: TIR-containing adaptor protein; TRIF: TIR domain-containing adaptor-inducing interferon-β; TRAM: TRIF-related adaptor molecule; IL: interleukin; IRAK: IL-1R-associated kinases; TNF: tumor necrosis factor; TRAF: TNF receptor-associated factors; TBK1: TANK-binding kinase-1; MAPK: mitogen-activated protein kinase; RIP1: receptor-interacting serine/threonine-protein kinase 1; TAK1: tumor growth factor-β-activated kinase 1; IKKi: inducible IκB kinase-I; IRF-3: interferon regulatory factor-3; AP-1: activator protein-1; NF-κB: nuclear factor-κB.

Text mining of the figure suggests these Homo sapiens genes: LBP, TIRAP, MYD88, TRAF3, TRAF6, TBK1, IRF3, CD14, TLR4, TLR3
Text mining of the figure suggests these Mus musculus genes: Lbp, Tirap, Myd88, Traf3, Traf6, Tbk1, Irf3, Cd14, Tlr3
